Ortholog: nuclear receptor subfamily 2 group F member 5
KEGG ortholog K08702
Symbol: NR2F5, SVP46

[Functional classification]
- KEGG Orthology (KO) > Brite Hierarchies > Protein families: genetic information processing > Transcription factors
- KEGG Orthology (KO) > Brite Hierarchies > Protein families: signaling and cellular processes > Nuclear receptors
- Transcription factors > Eukaryotic type > Zinc finger > Cys4 hepatocyte nuclear factor 4-like
- Nuclear receptors > 2. Hepatocyte nuclear factor 4 like > 2F. COUP-TF like receptor

[Genes in model organisms]
- Danio rerio (zebrafish): nr2f5

[References]
- Matharu PJ and Sweeney GE. Cloning and sequencing of a COUP transcription factor gene expressed in Xenopus embryos. Biochim Biophys Acta 1129:331-4 (1992) PMID:1536886
